MNXR144094: RXN-8911.c

Reaction: (Z)-propanethial S-oxide (MNXM725338) = (E)-prop-1-en-1-SO-peroxol (MNXM8001)
Mass and charge balanced.
Compounds:
- (Z)-propanethial S-oxide (MNXM725338; chebi:183657), C3H6OS, charge 0, SMILES CC/C=[S+]\[O-]
- (E)-prop-1-en-1-SO-peroxol (MNXM8001; chebi:183057), C3H6OS, charge 0, SMILES C/C=C/SO
EC numbers: 5.3.99.12 (lachrymatory-factor synthase); 5.3.99.M1

The same reaction in each source database:
- MetaCyc RXN-8911: (E)-prop-1-en-1-SO-peroxol => (Z)-propanethial oxide
- Rhea 69340: (E)-prop-1-en-1-SO-peroxol = (Z)-propanethial S-oxide
- ModelSEED rxn25227 (RXN-8911.c): 1-propenylsulfenate = Thiopropanal S-oxide
